Tubb1 (MGI:MGI:107814)
GO-CAM causal activity model. Organism: Mus musculus.

Annotated activities:
- Tubb1 acts causally upstream of or within spindle assembly [PMID 15121885]
- Tubb1 acts causally upstream of or within microtubule-based process [PMID 15121885]
- Tubb1 has structural constituent of cytoskeleton [PMID 15121885]
Other statements:
- Tubb1 (located in microtubule (part of megakaryocyte)) [PMID 18347012]